MNXR99312: Beta oxidation of long chain fatty acid (odd chain)

Reaction: 7 NADH + 7 acetyl-CoA + 7 FADH2 + propanoyl-CoA + 21 H(+) = heptadecanoyl-CoA + 7 FAD + 7 CoA + 7 NAD(+) + 7 H2O
Mass and charge balanced.

The same reaction in each source database:
- BiGG FAOXC170m (Beta oxidation of long chain fatty acid (odd chain)): 7 Acetyl-CoA + 7 Flavin adenine dinucleotide reduced + 7 H+ + 7 Nicotinamide adenine dinucleotide - reduced + Propanoyl-CoA = 7 Coenzyme A + 7 Flavin adenine dinucleotide oxidized + 7 H2O H2O + 7 Nicotinamide adenine dinucleotide + Heptadecanoyl coa
- VMH FAOXC170m: 7 Water + 7 Nicotinamide adenine dinucleotide + 7 Coenzyme A + 7 Flavin adenine dinucleotide oxidized + heptadecanoyl coa => 7 h + 7 Nicotinamide adenine dinucleotide - reduced + 7 Acetyl-CoA + Propanoyl-CoA + 7 Flavin adenine dinucleotide reduced
